AA005
Mus musculus, Comparative Toxicogenomics Database, MeSH C483824

AA005 affects the localization of protein:
- Aifm1 (PMID 29921883)

Effects on cell and tissue processes:
- AA005 results in increased positive regulation of apoptotic process (PMID 29921883)
